XPO1: pathway-derived functional interactions
Reactome functional interaction network. Organism: Homo sapiens.

- XPO1 acts on [activation, same complex, shared input] CBY1, CTNNB1, YWHAZ.
- XPO1 acts on [activation] APC, CDK4, CDKN1B, CREM, FHL5, FOXO1, FOXO3, FOXO4, GLI1, ILK, KIF17, MAPK4, MAPK6, NFATC1, NFATC2, NFKB1, NFKBIA, NPAS4, RELA, SFN, YWHAB, YWHAE, YWHAG, YWHAH, YWHAQ.
- XPO1 acts on [catalysis, same complex, shared input] RAN.
- XPO1 acts on and is acted on by [activation, catalysis] CCNB1, CDK1.
- XPO1 is acted on by [activation, same complex, shared input] AAAS, NDC1, NUP107, NUP133, NUP153, NUP155, NUP160, NUP188, NUP205, NUP210, NUP214, NUP35, NUP37, NUP42, NUP43, NUP50, NUP54, NUP58, NUP62, NUP85, NUP88, NUP93, NUP98, POM121, POM121C, RAE1, RANBP1, RANBP2, RANGAP1, SEC13, SEH1L, TPR.
- XPO1 is acted on by [activation, shared input] SUMO1.
- XPO1 is acted on by [activation] PP7052, UBE2I.
- XPO1 is acted on by [catalysis, same complex, shared input] PLK1.
- XPO1 is acted on by [catalysis] CCNB2, ESPL1.
- XPO1 is acted on by [expression control] TAF1.
- XPO1 is functionally linked, without direction, to [same complex, same reaction, shared input] CDC42, DIAPH2.
- XPO1 is functionally linked, without direction, to [same complex, shared input] AHCTF1, ANP32A, AURKB, B9D2, BACH1, BIRC5, BUB1, BUB1B, BUB3, CDC20, CDCA5, CDCA8, CENPA, CENPC, CENPE, CENPF, CENPH, CENPI, CENPK, CENPL, CENPM, CENPN, CENPO, CENPP, CENPQ, CENPS, CENPT, CENPU, CKAP5, CLASP1, CLASP2, CLIP1, DSN1, DYNC1H1, DYNC1I1, DYNC1I2, DYNC1LI1, DYNC1LI2, DYNLL1, DYNLL2, ELAVL1, EML4, ERCC6L, HDAC1, HDAC4, INCENP, ITGB3BP, KIF18A, KIF2A, KIF2B, KIF2C, KNL1, KNTC1, MAD1L1, MAD2L1, MAPRE1, MIS12, MITF, NDC80, NDE1, NDEL1, NSL1, NUDC, NUF2, PAFAH1B1, PDS5A, PDS5B, PMF1, PPP1CC, RAD21, RCC2, RPS27, SET, SGO1, SGO2, SKA1, SKA2, SMAD7, SMC1A, SMC3, SMURF1, SPC24, SPC25, SPDL1, STAG1, STAG2, TAOK1, TNFSF13, WAPL, ZW10, ZWILCH, ZWINT.
- XPO1 is functionally linked, without direction, to [same reaction] MAPK1.